# transmembrane protein
KEGG ortholog K18305
Symbol: mexG

## Functional classification
* KEGG Orthology (KO) > Brite Hierarchies > Protein families: signaling and cellular processes > Transporters
* Transporters > Other transporters > Electrochemical potential-driven transporters

## Genes in model organisms
* Pseudomonas aeruginosa PAO1: mexG

## Cross-references
* COG: COG2259

## References
* Aendekerk S et al. Characterization of a new efflux pump, MexGHI-OpmD, from Pseudomonas aeruginosa that confers resistance to vanadium. Microbiology 148:2371-81 (2002) PMID:12177331
